# Rehmaionoside A
KEGG compound C17450

Properties
* Formula: C19H34O8
* Exact mass: 390.2254
* Mol weight: 390.4685

Classification
* Glycosides > O-glycosides > Iridoid glycosides

Cross-references
* PubChem: 96023800
* ChEBI: 81097
* NIKKAJI: J398.726D
